Visual representation of molecular interactions in the TSF flock
Transcriptome analysis unraveled potential mechanisms of resistance to Haemonchus contortus infection in Merino sheep populations bred for parasite resistance. Runfeng Zhang, et al. Vet Res. 2019;50:7. PMC6345051, Figure 5

Visual representation of molecular interactions in the TSF flock. The network was inferred using Ingenuity Pathway Analysis (IPA v01-13). The genes in the network included those with significantly different abundance between the resistant and susceptible lines in the TSF flock in response to a primary Haemonchus contortus infection for 3 days. Solid lines imply direct relationships between gene products while dotted lines imply indirect interactions. Red: the genes with a significantly higher abundance in the Resistant line than in the susceptible line. Green: the genes with a significantly lower abundance in the Resistant line than in the susceptible line. The degree of changes in gene abundance is represented by the intensity of the color.

Automatic matches of the figure's words to Homo sapiens gene names (unchecked): NID2, NID1, PRELP, P3H2, MDK, COL4A2, COL14A1, COL4A1, TGFBI, ISL2, DCN, NGB, LINGO1, GRB14, COL6A3, FAM3B, BOC, SLC22A17, OAF, PARM1, BANK1, TEAD3, DES, SYNM, CADM1, RBM38, RBM24
